Possible Homo sapiens genes, matched automatically to the figure's text: LRRK2, GSK3B, MARK2, AP2A2, AP2A1, NSF, RDX, MSN
Possible Mus musculus genes, matched automatically to the figure's text: Lrrk2, Mark2, Ap2a2, Ap2a1, Nsf, Rdx, Msn, ap, Actb

Caption: LRRK2 in neurons in Parkinson's disease which is the fifth scored pathway map in MetaCore enrichment analysis results. Mutation in LRRK2 (R1441C, R1441G, R1441H, Y1699C, I2020T and G2019S) are the most common genetic cause of Parkinson's disease, and LRRK2 stimulates various pathways leading to progression of Parkinson's disease. Ubiquitin was down-regulated in stoke samples at 3, 5, 24 hours and overall stroke samples as compared with control. LRRK2 was up-regulated in overall stroke samples.
Paper: Identification of network-based biomarkers of cardioembolic stroke using a systems biology approach with time series data. Yung-Hao Wong, et al. BMC Syst Biol. 2015;9(Suppl 6):S4-S4. PMC4674888, F12
Pathway figure: LRRK2 in neurons in Parkinson's disease which is the fifth scored pathway map in MetaCore enrichment analysis results
